epoxy resin AH-26
Homo sapiens, Comparative Toxicogenomics Database, MeSH C028044

Epoxy resin AH-26 results in increased expression of mRNA:
- PTGS2 (PMID 12615477)
- TNFSF11 (PMID 19249596)

Epoxy resin AH-26 results in increased expression of protein:
- PTGS2 (PMID 12615477)
- TNFSF11 (PMID 19249596)

Epoxy resin AH-26 results in decreased expression of mRNA:
- ALPL (PMID 20630305)
